Pathway figure: Beneficial and detrimental role of adenosine A2Bsignaling in normal individuals and SCD patients
Paper: Erythrocyte purinergic signaling components underlie hypoxia adaptation. Kaiqi Sun, et al. J Appl Physiol (1985). 2017 Oct 1;123(4):951-956. PMC5668449, F1

Caption: Beneficial and detrimental role of adenosine A2Bsignaling in normal individuals and SCD patients. Hypoxia-induced adenosine A2Bsignaling activates AMPK and Sphk1. The former activates 2,3-BPG, generating enzyme BPG mutase, whereas the latter promotes glycolysis. Together, both in high-altitude and in SCD, adenosine A2B activation increases erythrocyte 2,3-BPG levels and in turn increases O2 release. In normal erythrocytes, this pathway helps release more O2 to counteract tissue hypoxia and injury, whereas, in SCD erythrocytes, this pathway leads to more sickling and disease progression. RBCs, red blood cells.
